Diethylstilbestrol
Sparidae, Comparative Toxicogenomics Database, MeSH D004054

Diethylstilbestrol binds to protein:
- ESR1, ESR2 (PMID 19913605)
